# putA regulon

Organism: Escherichia coli K-12 MG1655
Source: CoryneRegNet 7

Repressed targets (2):
- putP (b1015), proline:Na(+) symporter: site GGTGCA and TGCAAC, experimental (RegulonDB)
- putA (b1014), fused DNA-binding transcriptional repressor/proline dehydrogenase/1-pyrroline-5-carboxylate dehydrogenase PutA: site TGCAAC, experimental (RegulonDB)

Regulator gene: b1014, fused DNA-binding transcriptional repressor/proline dehydrogenase/1-pyrroline-5-carboxylate dehydrogenase PutA
